procollagen-proline 3-dioxygenase 1
KEGG ortholog K08134
Symbol: P3H1
EC: 1.14.11.7

[Diseases]
  Osteogenesis imperfecta (H00506)

[Functional classification]
  KEGG Orthology (KO) > Brite Hierarchies > Protein families: genetic information processing > Chaperones and folding catalysts
  KEGG Orthology (KO) > Brite Hierarchies > Protein families: signaling and cellular processes > Proteoglycans
  Enzymes > 1. Oxidoreductases > 1.14  Acting on paired donors, with incorporation or reduction of molecular oxygen > 1.14.11  With 2-oxoglutarate as one donor, and incorporation of one atom of oxygen into each donor > 1.14.11.7  procollagen-proline 3-dioxygenase
  Chaperones and folding catalysts > Other chaperones and cochaperones > Others
  Proteoglycans > Extracellular matrix (ECM) proteoglycans > Basement membrane proteoglycans

[Genes in model organisms]
  Homo sapiens (human): P3H1
  Mus musculus (house mouse): P3h1
  Rattus norvegicus (rat): P3h1
  Danio rerio (zebrafish): p3h1

[Cross-references]
  GO: 0019797

[References]
  Vranka JA et al. Prolyl 3-hydroxylase 1, enzyme characterization and identification of a novel family of enzymes. J Biol Chem 279:23615-21 (2004) doi:10.1074/jbc.M312807200
